chlorogenate hydrolase
Rhea reaction RHEA:20689

Enzyme classification: EC 3.1.1.42, chlorogenate hydrolase
Equation: chlorogenate + H2O = L-quinate + (E)-caffeate + H(+)
Participants:
- chlorogenate: CHEBI:57644; formula C16H17O9, charge -1; SMILES O=C(/C=C/c1ccc(O)c(O)c1)O[C@@H]1C[C@](O)(C(=O)[O-])C[C@@H](O)[C@H]1O
- H2O [water]: CHEBI:15377; formula H2O, charge 0; SMILES O
- L-quinate [(−)-quinate]: CHEBI:29751; formula C7H11O6, charge -1; SMILES O=C([O-])[C@]1(O)C[C@@H](O)[C@@H](O)[C@H](O)C1
- (E)-caffeate [trans-caffeate]: CHEBI:57770; formula C9H7O4, charge -1; SMILES O=C([O-])/C=C/c1ccc(O)c(O)c1
- H(+) [hydron]: CHEBI:15378; formula H, charge 1; SMILES [H+]
Reaction SMILES (left to right): O=C(/C=C/C1=CC(O)=C(O)C=C1)O[C@@H]1C[C@](O)(C(=O)[O-])C[C@@H](O)[C@H]1O.[H]O[H]>>O=C([O-])[C@]1(O)C[C@@H](O)[C@@H](O)[C@H](O)C1.O=C([O-])/C=C/C1=CC(O)=C(O)C=C1.[H+]
Status: approved, chemically balanced.
Gene Ontology function: GO:0047745 chlorogenate hydrolase activity
Cross-references: MetaCyc CHLOROGENATE-HYDROLASE-RXN; KEGG R02997

Enzymes curated in Swiss-Prot (2 proteins, 2 organisms):
- Aspergillus niger: chlE, Chlorogenic acid esterase (A7YN26; physiological direction left-to-right; experimental; PMID:17630312)
- Mycosarcoma maydis (Corn smut fungus) (Ustilago maydis): chlE, Chlorogenic acid esterase (A0A060S684; physiological direction left-to-right; experimental)

Literature: PMID:7445677, PMID:18773200, PMID:7385941
